Pathway figure: Regulatory role of miRNAs in OP-associated pathways
Paper: MicroRNA Alterations for Diagnosis, Prognosis, and Treatment of Osteoporosis: A Comprehensive Review and Computational Functional Survey. Hai Hu, et al. Front Genet. 2020;11:181. PMC7063117, FIGURE 3
Possible Homo sapiens genes, matched automatically to the figure's text: RUNX2, EGFR, PDCD4, TRAF6, TAB2, GSK3B, APC, CTNNB1, MIR422A, SCD, NFATC1, CBL, ERG, LRP6, LRP5

Caption: The regulatory role of miRNAs in OP-associated pathways. (A) In the estrogen signaling pathway. Estrogen-mediated systemic signaling has protective effects on BMD in OP. (B) In the WNT/β-catenin and RANKL/RANK/OPG pathway. The WNT/β-catenin signaling pathway is the major signal transduction pathway regulating osteoblast differentiation. The RANKL/RANK/OPG pathway may regulate the development of osteoblasts and osteoclasts. E2, 17β-estradiol; EGFR, epidermal growth factor receptor; ER, estrogen receptor; LRP, low-density-lipoprotein receptor-related protein; OPG, osteoprotegerin; RANKL, receptor activator for nuclear factor-κB ligand; RANK, receptor activator for nuclear factor-κB; RUNX2, Runt-related transcription factor 2.
